3-dehydroquinate synthase (gene AROB, UniProt B9KG40, HMDBP12894); also called DHQS

Organism: Campylobacter lari RM2100
EC: 4.2.3.4
Specific function: Catalyzes the conversion of 3-deoxy-D-arabino-heptulosonate 7-phosphate (DAHP) to dehydroquinate (DHQ).
Domains: DHQ_synthase (PF01761)

Associated metabolites
D-Erythrose

Pathways
Biosynthesis of amino acids (map01230); Biosynthesis of secondary metabolites (map01110); chorismate biosynthesis; Phenylalanine, tyrosine and tryptophan biosynthesis (map00400)

Gene Ontology
Biological process: cellular amino acid biosynthetic process; aromatic amino acid family biosynthetic process; chorismate biosynthetic process
Cellular component: cytoplasm
Molecular function: nucleotide binding; metal ion binding; 3-dehydroquinate synthase activity

References
PMID 18713059